Relations of Homo sapiens PAK5 in INOH, through Pathway Commons
The pairs below are inferred automatically from reactions and complexes. Any citations are for those, not for the pair itself. Where INOH names a whole class, such as kinases, every member is listed, tested or not.

PAK5 changes the state of AKT1 [PMID 13678960, 15996891, 16303314]; AKT2 [PMID 13678960, 15996891, 16303314]; AKT3 [PMID 13678960, 15996891, 16303314].
PAK5 controls phosphorylation of AKT1 [PMID 15996891, 16303314]; AKT2 [PMID 15996891, 16303314]; AKT3 [PMID 15996891, 16303314].